Organism: Psychromonas ingrahamii (strain DSM 17664 / CCUG 51855 / 37)

Sub-pathway: sulfite from sulfate
Step 1 of 3: Sulfate adenylyltransferase subunit 2, gene cysD (Ping_0796), UniProt A1ST25, EC 2.7.7.4
  sulfate + ATP + H(+) = adenosine 5'-phosphosulfate + diphosphate [RHEA:18133]
  Function: With CysN forms the ATP sulfurylase (ATPS) that catalyzes the adenylation of sulfate producing adenosine 5'-phosphosulfate (APS) and diphosphate, the first enzymatic step in sulfur assimilation pathway. APS synthesis involves the formation of a high-energy phosphoric-sulfuric acid anhydride bond driven by GTP hydrolysis by CysN coupled to ATP hydrolysis by CysD.
  Evidence for the pathway: by sequence model
Step 1 of 3: Sulfate adenylyltransferase subunit 1, gene cysN (Ping_0798), UniProt A1ST27, EC 2.7.7.4
  sulfate + ATP + H(+) = adenosine 5'-phosphosulfate + diphosphate [RHEA:18133]
  Evidence for the pathway: by sequence model

Sub-pathway: hydrogen sulfide from sulfite (NADPH route)
Step 1 of 1: Sulfite reductase [NADPH] hemoprotein beta-component, gene cysI (Ping_3435), UniProt A1T054, EC 1.8.1.2
  hydrogen sulfide + 3 NADP(+) + 3 H2O = sulfite + 3 NADPH + 4 H(+) [RHEA:13801]
  Cofactors: siroheme, [4Fe-4S] cluster
  Function: Component of the sulfite reductase complex that catalyzes the 6-electron reduction of sulfite to sulfide. This is one of several activities required for the biosynthesis of L-cysteine from sulfate.
  Evidence for the pathway: by sequence model

Pathway: hydrogen sulfide biosynthesis (sulfur metabolism) in Psychromonas ingrahamii (strain DSM 17664 / CCUG 51855 / 37).
